# T-box(Trp) regulon

Organism: Roseiflexus castenholzii DSM 13941
Source: RegPrecise 3
Regulator type: RNA regulatory element
Size: 1 genes in 1 operons
Method: comparative genomics reconstruction; positions are relative to the first gene's start codon

Regulated operons:
Operon trpB
  Element: ATTAACAGCGATGAA... at -396 (score 32.4)
  trpB (Rcas_2159): Tryptophan synthase beta chain like (EC 4.2.1.20)

Biological process: Amino acid metabolism
Effector: Trp-tRNA
Regulator family: RF00230
Regulog: T-box(Trp) - Chloroflexia
